A KEGG ortholog group

Reactions catalysed:
  Chlorophyllide + Oxidized ferredoxin + 2 ADP + 2 Orthophosphate <=> Protochlorophyllide + Reduced ferredoxin + 2 ATP + 2 H2O (R06282)

Pathways:
  Porphyrin metabolism (map00860)
  Metabolic pathways (map01100)
  Biosynthesis of secondary metabolites (map01110)

Functional classification:
  Enzymes > 1. Oxidoreductases > 1.3  Acting on the CH-CH group of donors > 1.3.7  With an iron-sulfur protein as acceptor > 1.3.7.7  ferredoxin:protochlorophyllide reductase (ATP-dependent)

The ortholog described above: light-independent protochlorophyllide reductase subunit B
KEGG ortholog K04039
Symbol: chlB
EC: 1.3.7.7

Genes in model organisms:
  Synechocystis sp. PCC 6803: chlB

Cross-references:
  COG: COG2710

References:
  Muraki N et al. X-ray crystal structure of the light-independent protochlorophyllide reductase. Nature 465:110-4 (2010) doi:10.1038/nature08950
